# cis-zeatin riboside synthase (3-hydroxy-3-methylglutaryl-CoA transporter, ?, UniProt Z0Z000)

Organism: not recorded

## Reactions catalysed
cis-zeatin riboside monophosphate + Water => cis-zeatin riboside + Phosphate

## Function
3-hydroxy-3-methylglutaryl-CoA transporter is a predicted transporter localized to the mitochondria inner membrane that is theorized to import 3-hydroxy-3-methylglutaryl-CoA into the mitochondrial matrix from the cytosol.